# RafR regulon

Organism: Bifidobacterium angulatum DSM 20098
Source: RegPrecise 3
Regulator type: Transcription factor
Regulation mode: activator
Size: 5 genes in 3 operons
Method: comparative genomics reconstruction; positions are relative to the first gene's start codon

Regulated operons:
Operon rafR
  Site: TAGTTACTCTTGGATAGTAAATA at -22 (score 3.8)
  rafR (BIFANG_00405): Raffinose utilization transcriptional regulator, ROK family
Operon agaL
  Site: TAGTTTCTGAAAACAAGAAACAC at -104 (score 5)
  agaL (BIFANG_00406): Alpha-galactosidase (EC 3.2.1.22)
Operon rafB-rafC-rafD
  Site: TTCTTTCCTTCGATATGAAATTT at -230 (score 4.2)
  rafB (BIFANG_00401): Raffinose ABC transporter, substrate-binding protein
  rafC (BIFANG_00400): Raffinose ABC transporter, permease protein 1
  rafD (BIFANG_00399): Raffinose ABC transporter, permease protein 2

Biological process: Raffinose utilization
Regulator family: ROK
Regulator locus tag: BIFANG_00405
Regulog: RafR - Bifidobacteriaceae
